Pathway: glycogen biosynthesis
Organism: Pseudomonas putida (strain ATCC 47054 / DSM 6125 / CFBP 8728 / NCIMB 11950 / KT2440)

Class: Glycan biosynthesis

Member: Glycogen synthase, gene glgA (PP_4050), UniProt Q88FN9, EC 2.4.1.21
  [(1->4)-alpha-D-glucosyl](n) + ADP-alpha-D-glucose = [(1->4)-alpha-D-glucosyl](n+1) + ADP + H(+) [RHEA:18189]
  Function: Synthesizes alpha-1,4-glucan chains using ADP-glucose.
  Evidence for the pathway: by sequence model
Member: 1,4-alpha-glucan branching enzyme GlgB, gene glgB (PP_4058), UniProt Q88FN1, EC 2.4.1.18
  Transfers a segment of a (1->4)-alpha-D-glucan chain to a primary hydroxy group in a similar glucan chain.
  Function: Catalyzes the formation of the alpha-1,6-glucosidic linkages in glycogen by scission of a 1,4-alpha-linked oligosaccharide from growing alpha-1,4-glucan chains and the subsequent attachment of the oligosaccharide to the alpha-1,6 position.
  Evidence for the pathway: by sequence model
